Organism: Anoxybacillus flavithermus WK1
Source: RegPrecise 3
Regulator type: RNA regulatory element
Size: 17 genes in 6 operons
Method: comparative genomics reconstruction; positions are relative to the first gene's start codon

Regulated operons:
Operon metF-metH
  Element: TCTTATCGAGAGAAG... at -164 (score 89)
  metF (Aflv_2165): 5,10-methylenetetrahydrofolate reductase (EC 1.5.1.20) / Homolog of homocysteine-binding domain
  metH (Aflv_2166): 5-methyltetrahydrofolate--homocysteine methyltransferase (EC 2.1.1.13)
Operon mtnW-mtnX-mtnB-mtnD
  Element: ATTCTTATCAAGAGT... at -169 (score 84.5)
  mtnW (Aflv_1997): 2,3-diketo-5-methylthiopentyl-1-phosphate enolase
  mtnX (Aflv_1996): 2-hydroxy-3-keto-5-methylthiopentenyl-1-phosphate phosphatase
  mtnB (Aflv_1995): Methylthioribulose-1-phosphate dehydratase (EC 4.2.1.109)
  mtnD (Aflv_1994): 1,2-dihydroxy-3-keto-5-methylthiopentene dioxygenase (EC 1.13.11.54)
Operon metI-metC
  Element: GTTCTTATCAAGAGA... at -171 (score 91.2)
  metI (Aflv_2067): Cystathionine gamma-synthase (EC 2.5.1.48)
  metC (Aflv_2066): Cystathionine beta-lyase (EC 4.4.1.8)
Operon metN-metP-metQ
  Element: GCTCTTATCAAGAGA... at -178 (score 94.6)
  metN (Aflv_2468): Methionine ABC transporter ATP-binding protein
  metP (Aflv_2467): Methionine ABC transporter permease protein
  metQ (Aflv_2466): Methionine ABC transporter substrate-binding protein
Operon metK
  Element: TCTTATCCCGAGTTG... at -228 (score 72.4)
  metK (Aflv_0414): S-adenosylmethionine synthetase (EC 2.5.1.6)
Operon mtnK-mtnA-mtrB-mtrA-mtrC
  Element: TCTTATCAAGAGCAG... at -99 (score 83.3)
  mtnK (Aflv_2000): 5-methylthioribose kinase (EC 2.7.1.100)
  mtnA (Aflv_2001): Methylthioribose-1-phosphate isomerase (EC 5.3.1.23)
  mtrB (Aflv_2002): Methythioribose ABC transport system, substrate-binding protein
  mtrA (Aflv_2003): Methythioribose ABC transport system, ATP-binding protein
  mtrC (Aflv_2004): Methythioribose ABC transport system, permease protein

Regulon: SAM regulon
Biological process: Methionine biosynthesis
Effector: S-adenosylmethionine
Regulator family: RF00162
Regulog: SAM - Bacillales
